Discrimination between L- and D-Met by the E
Two stages of substrate discrimination dictate selectivity in the Escherichia coli MetNI-Q ABC transporter system. Janet G. Yang, et al. J Biol Chem. 2025 Aug;301(8). PMC12357092, F7

Discrimination between L- and D-Met by the E. coli MetNI-Q transport system. This model incorporates insights from this work as well as multiple single molecule, structural, and functional studies of related ABC importers. (Top pathway) MetQ in the open-apo state infrequently samples the closed-apo conformation, referred to as MetQ(apo). This rarely-occurring MetQ(apo) species can form a complex with outward-facing ATP-bound MetNI. Complex formation drives a conformational change in MetQ to a “twisted” state. MetNI then hydrolyzes ATP and adopts the inward-facing conformation, leading to MetQ and Pi dissociation. ADP is subsequently released from MetNI. (Middle pathway) MetQ in the open-apo state binds L-Met with very tight affinity, inducing the closed substrate-bound state MetQ(LM). Similar to the top pathway, MetQ(LM) forms a complex with ATP-bound MetNI. In a concurrent step, MetQ(LM) adopts the twisted state and releases the substrate to the transmembrane cavity. The release of substrate is energetically favorable, given that the affinity of ATP-bound MetNI is stronger for MetQ(apo) than for MetQ(LM) (Kd = 0.4 μM and 5 μM, respectively). ATP hydrolysis triggers rearrangement to the inward-facing conformation. L-Met is transported across the membrane and MetQ, Pi, and ADP are released from MetNI before another round of transport can commence. (Bottom pathway) MetQ in the open-apo state binds D-Met with 1000-fold weaker affinity than L-Met. Upon MetQ(DM) docking to MetNI, D-Met is released from MetQ; however, the release is less favorable than with L-Met given the intermediate affinity between ATP-bound MetNI and MetQ(DM) (Kd = 0.8 μM). Subsequent steps are the same as for L-Met transport

Possible Homo sapiens genes, matched automatically to the figure's text: AOPEP, TWIST1, ATP8A2, FUT3, WDTC1
